RHEA:19713: arachidonate--CoA ligase

Enzyme classification: EC 6.2.1.15, arachidonate--CoA ligase
Equation: (5Z,8Z,11Z,14Z)-eicosatetraenoate + ATP + CoA = (5Z,8Z,11Z,14Z)-eicosatetraenoyl-CoA + AMP + diphosphate
Left side:
- (5Z,8Z,11Z,14Z)-eicosatetraenoate [arachidonate]: CHEBI:32395; formula C20H31O2, charge -1; SMILES CCCCC/C=C\C/C=C\C/C=C\C/C=C\CCCC(=O)[O-]
- ATP [ATP(4−)]: CHEBI:30616; formula C10H12N5O13P3, charge -4; SMILES Nc1ncnc2c1ncn2[C@@H]1O[C@H](COP(=O)([O-])OP(=O)([O-])OP(=O)([O-])[O-])[C@@H](O)[C@H]1O
- CoA [coenzyme A(4−)]: CHEBI:57287; formula C21H32N7O16P3S, charge -4; SMILES CC(C)(COP(=O)([O-])OP(=O)([O-])OC[C@H]1O[C@@H](n2cnc3c(N)ncnc32)[C@H](O)[C@@H]1OP(=O)([O-])[O-])[C@@H](O)C(=O)NCCC(=O)NCCS
Right side:
- (5Z,8Z,11Z,14Z)-eicosatetraenoyl-CoA [arachidonoyl-CoA(4−)]: CHEBI:57368; formula C41H62N7O17P3S, charge -4; SMILES CCCCC/C=C\C/C=C\C/C=C\C/C=C\CCCC(=O)SCCNC(=O)CCNC(=O)[C@H](O)C(C)(C)COP(=O)([O-])OP(=O)([O-])OC[C@H]1O[C@@H](n2cnc3c(N)ncnc32)[C@H](O)[C@@H]1OP(=O)([O-])[O-]
- AMP [adenosine 5'-monophosphate(2−)]: CHEBI:456215; formula C10H12N5O7P, charge -2; SMILES Nc1ncnc2c1ncn2[C@@H]1O[C@H](COP(=O)([O-])[O-])[C@@H](O)[C@H]1O
- diphosphate [diphosphate(3−)]: CHEBI:33019; formula HO7P2, charge -3; SMILES O=P([O-])([O-])OP(=O)([O-])O
Reaction SMILES (left to right): CCCCC/C=C\C/C=C\C/C=C\C/C=C\CCCC(=O)[O-].NC1=NC=NC2=C1N=CN2[C@@H]1O[C@H](COP(=O)([O-])OP(=O)([O-])OP(=O)([O-])[O-])[C@@H](O)[C@H]1O.CC(C)(COP(=O)([O-])OP(=O)([O-])OC[C@H]1O[C@@H](N2C=NC3=C2N=CN=C3N)[C@H](O)[C@@H]1OP(=O)([O-])[O-])[C@@H](O)C(=O)NCCC(=O)NCCS>>CCCCC/C=C\C/C=C\C/C=C\C/C=C\CCCC(=O)SCCNC(=O)CCNC(=O)[C@H](O)C(C)(C)COP(=O)([O-])OP(=O)([O-])OC[C@H]1O[C@@H](N2C=NC3=C2N=CN=C3N)[C@H](O)[C@@H]1OP(=O)([O-])[O-].NC1=NC=NC2=C1N=CN2[C@@H]1O[C@H](COP(=O)([O-])[O-])[C@@H](O)[C@H]1O.O=P([O-])([O-])OP(=O)([O-])O
Status: approved, chemically balanced.
Gene Ontology function: GO:0047676 arachidonate-CoA ligase activity
Cross-references: MetaCyc ARACHIDONATE--COA-LIGASE-RXN; Reactome R-HSA-548843.3; KEGG R01598
Specific form of: a long-chain fatty acid + ATP + CoA = a long-chain fatty acyl-CoA + AMP + diphosphate (RHEA:15421)

Enzymes curated in Swiss-Prot (43 proteins, 10 organisms):
- Homo sapiens (Human): SLC27A2, Long-chain fatty acid transport protein 2 (O14975; physiological direction left-to-right; by similarity); ACSL4, Long-chain-fatty-acid--CoA ligase 4 (O60488; physiological direction left-to-right; experimental; PMID:21242590, PMID:31061331); ACSL3, Fatty acid CoA ligase Acsl3 (O95573; physiological direction left-to-right; by similarity); ACSL1, Long-chain-fatty-acid--CoA ligase 1 (P33121; physiological direction left-to-right; by similarity); ACSBG2, Long-chain-fatty-acid--CoA ligase ACSBG2 (Q5FVE4; physiological direction left-to-right; experimental; PMID:16762313); SLC27A3, Long-chain fatty acid transport protein 3 (Q5K4L6; physiological direction left-to-right; experimental; PMID:23936004); SLC27A4, Long-chain fatty acid transport protein 4 (Q6P1M0; physiological direction left-to-right; by similarity); SLC27A1, Long-chain fatty acid transport protein 1 (Q6PCB7; physiological direction left-to-right; by similarity); ACSBG1, Long-chain-fatty-acid--CoA ligase ACSBG1 (Q96GR2; physiological direction left-to-right; experimental; PMID:12975357); ACSL6, Long-chain-fatty-acid--CoA ligase 6 (Q9UKU0; physiological direction left-to-right; experimental; PMID:10548543); ACSL5, Long-chain-fatty-acid--CoA ligase 5 (Q9ULC5; physiological direction left-to-right; by similarity); SLC27A6, Long-chain fatty acid transport protein 6 (Q9Y2P4; physiological direction left-to-right; by similarity)
- Mus musculus (Mouse): Slc27a6, Long-chain fatty acid transport protein 6 (E9Q9W4; physiological direction left-to-right; experimental; PMID:15699031); Slc27a2, Long-chain fatty acid transport protein 2 (O35488; physiological direction left-to-right; experimental; PMID:15699031); Slc27a3, Long-chain fatty acid transport protein 3 (O88561; physiological direction left-to-right; experimental; PMID:15699031); Acsl1, Long-chain-fatty-acid--CoA ligase 1 (P41216; physiological direction left-to-right; by similarity); Acsbg2, Long-chain-fatty-acid--CoA ligase ACSBG2 (Q2XU92; physiological direction left-to-right; by similarity); Slc27a1, Long-chain fatty acid transport protein 1 (Q60714; physiological direction left-to-right; experimental; PMID:15699031); Acsl5, Long-chain-fatty-acid--CoA ligase 5 (Q8JZR0; physiological direction left-to-right; by similarity); Slc27a4, Long-chain fatty acid transport protein 4 (Q91VE0; physiological direction left-to-right; experimental; PMID:15699031); Acsl6, Long-chain-fatty-acid--CoA ligase 6 (Q91WC3; physiological direction left-to-right; by similarity); Acsbg1, Long-chain-fatty-acid--CoA ligase ACSBG1 (Q99PU5; physiological direction left-to-right; by similarity); Acsl3, Fatty acid CoA ligase Acsl3 (Q9CZW4; physiological direction left-to-right; by similarity); Acsl4, Long-chain-fatty-acid--CoA ligase 4 (Q9QUJ7; physiological direction left-to-right; by similarity)
- Mycobacterium avium: mig, Medium-chain acyl-CoA ligase Mig (O33855; physiological direction left-to-right; experimental; PMID:11690636)
- Rattus norvegicus (Rat): Acsbg2, Long-chain-fatty-acid--CoA ligase ACSBG2 (A1L1K7; physiological direction left-to-right; by similarity); Acsl4, Long-chain-fatty-acid--CoA ligase 4 (O35547; physiological direction left-to-right; experimental; PMID:15683247, PMID:28209804, PMID:9096315); Acsl5, Long-chain-fatty-acid--CoA ligase 5 (O88813; physiological direction left-to-right; experimental; PMID:28209804, PMID:9722683); Acsl1, Long-chain-fatty-acid--CoA ligase 1 (P18163; physiological direction left-to-right; experimental; PMID:28209804); Acsl6, Long-chain-fatty-acid--CoA ligase 6 (P33124; physiological direction left-to-right; experimental; PMID:28209804); Slc27a2, Long-chain fatty acid transport protein 2 (P97524; physiological direction left-to-right; by similarity); Slc27a1, Long-chain fatty acid transport protein 1 (P97849; physiological direction left-to-right; by similarity); Acsl3, Fatty acid CoA ligase Acsl3 (Q63151; physiological direction left-to-right; experimental; PMID:15683247, PMID:28209804, PMID:8663269); Acsbg1, Long-chain-fatty-acid--CoA ligase ACSBG1 (Q924N5; physiological direction left-to-right; experimental; PMID:11381125)
- Bos taurus (Bovine): ACSBG1, Long-chain-fatty-acid--CoA ligase ACSBG1 (Q2KHW5; physiological direction left-to-right; by similarity); SLC27A1, Long-chain fatty acid transport protein 1 (Q3ZKN0; physiological direction left-to-right; by similarity)
- Cavia porcellus (Guinea pig): ACSL1, Long-chain-fatty-acid--CoA ligase 1 (Q9JID6; physiological direction left-to-right; by similarity)
- Gallus gallus (Chicken): ACSBG2, Long-chain-fatty-acid--CoA ligase ACSBG2 (Q5ZKR7; physiological direction left-to-right; by similarity)
- Macaca fascicularis (Crab-eating macaque) (Cynomolgus monkey): SLC27A4, Long-chain fatty acid transport protein 4 (Q4R3Y4; physiological direction left-to-right; by similarity); ACSBG1, Long-chain-fatty-acid--CoA ligase ACSBG1 (Q4R4P9; physiological direction left-to-right; by similarity)
- Pongo abelii (Sumatran orangutan) (Pongo pygmaeus abelii): ACSL3, Fatty acid CoA ligase Acsl3 (Q5R668; physiological direction left-to-right; by similarity); SLC27A4, Long-chain fatty acid transport protein 4 (Q5RDY4; physiological direction left-to-right; by similarity)
- Xenopus laevis (African clawed frog): acsbg2, Long-chain-fatty-acid--CoA ligase ACSBG2 (Q7ZYC4; physiological direction left-to-right; by similarity)

Literature: PMID:31061331, PMID:16762313, PMID:7061494, PMID:10548543, PMID:9722683, PMID:21242590, PMID:8663269, PMID:15699031, PMID:18258213, PMID:23936004, PMID:28209804
